Organism: Desulfatibacillum aliphaticivorans

Sub-pathway: 2-hydroxy-3-oxobutyl phosphate from D-ribulose 5-phosphate
Step 1 of 1: 3,4-dihydroxy-2-butanone 4-phosphate synthase, gene ribB (Dalk_3412), UniProt B8FLF4, EC 4.1.99.12
  D-ribulose 5-phosphate = (2S)-2-hydroxy-3-oxobutyl phosphate + formate + H(+) [RHEA:18457]
  Cofactors: Mg(2+), Mn(2+)
  Function: Catalyzes the conversion of D-ribulose 5-phosphate to formate and 3,4-dihydroxy-2-butanone 4-phosphate.
  Evidence for the pathway: by sequence model

Sub-pathway: riboflavin from 2-hydroxy-3-oxobutyl phosphate and 5-amino-6-(D-ribitylamino)uracil
Step 1 of 2: 6,7-dimethyl-8-ribityllumazine synthase, gene ribH (Dalk_3315), UniProt B8FJ77, EC 2.5.1.78
  (2S)-2-hydroxy-3-oxobutyl phosphate + 5-amino-6-(D-ribitylamino)uracil = 6,7-dimethyl-8-(1-D-ribityl)lumazine + phosphate + 2 H2O + H(+) [RHEA:26152]
  Evidence for the pathway: by sequence model

Pathway: riboflavin biosynthesis (cofactor biosynthesis) in Desulfatibacillum aliphaticivorans.
